Drug group: Carfecillin
KEGG drug group DG00443

[Class]
* Antibacterial
* DG01710  beta-Lactam antibiotic
* DG01713  Penicillin skeleton group
* DG01480  Penicillin

[Members]
* C11752  Carfecillin
* D02199  Carbenicillin phenyl sodium (USAN); Carfecillin sodium (JAN)

[Comment]
* ATC code: G01AA08
